# Zibotentan (JAN/USAN/INN)
KEGG drug D07741

Properties
  Formula: C19H16N6O4S
  Exact mass: 424.0954
  Mol weight: 424.44

Efficacy
  Antineoplastic, Endothelin receptor type A antagonist

Targets
  EDNRA

Pathways of the targets
  Neuroactive ligand-receptor interaction (hsa04080)
  Pathways in cancer (hsa05200)

Class
  Cardiovascular agent
  DG01502  Endothelin receptor antagonist

Classification
  Drug groups > Cardiovascular agent > DG01502  Endothelin receptor antagonist
  Target-based classification of drugs > G Protein-coupled receptors > Rhodopsin family > Endothelin > EDNRA

Cross-references
  CAS: 186497-07-4
  PubChem: 96024464
  ChEBI: 94573
  LigandBox: D07741
